SDCBP (Homo sapiens): relations recorded in PhosphoSitePlus

SDCBP has its phosphorylation controlled by AURKA [PMID 27251275, 32572158]; SRC [PMID 17360941, 18083107, 18180459, 20190765, 20736484, 21214269 and 11 more]; ULK1 [PMID 18578522, 19413330, 20071362, 21949238, 21983960, 22115753 and 10 more].